RHEA:35871: 1-hexadecanoyl-sn-glycero-3-phospho-(1D-myo-inositol) + hexadecanoyl-CoA = 1,2-dihexadecanoyl-sn-glycero-3-phospho-(1D-myo-inositol) + CoA

Left side:
- 1-hexadecanoyl-sn-glycero-3-phospho-(1D-myo-inositol) [1-hexadecanoyl-sn--glycero-3-phospho-D-myo-inositol(1−)]: CHEBI:72833; formula C25H48O12P, charge -1; SMILES CCCCCCCCCCCCCCCC(=O)OC[C@@H](O)COP(=O)([O-])O[C@@H]1[C@H](O)[C@H](O)[C@@H](O)[C@H](O)[C@H]1O
- hexadecanoyl-CoA [palmitoyl-CoA(4−)]: CHEBI:57379; formula C37H62N7O17P3S, charge -4; SMILES CCCCCCCCCCCCCCCC(=O)SCCNC(=O)CCNC(=O)[C@H](O)C(C)(C)COP(=O)([O-])OP(=O)([O-])OC[C@H]1O[C@@H](n2cnc3c(N)ncnc32)[C@H](O)[C@@H]1OP(=O)([O-])[O-]
Right side:
- 1,2-dihexadecanoyl-sn-glycero-3-phospho-(1D-myo-inositol) [1,2-dihexadecanoyl-sn-glycero-3-phospho-D-myo-inositol(1−)]: CHEBI:72835; formula C41H78O13P, charge -1; SMILES CCCCCCCCCCCCCCCC(=O)OC[C@H](COP(=O)([O-])O[C@@H]1[C@H](O)[C@H](O)[C@@H](O)[C@H](O)[C@H]1O)OC(=O)CCCCCCCCCCCCCCC
- CoA [coenzyme A(4−)]: CHEBI:57287; formula C21H32N7O16P3S, charge -4; SMILES CC(C)(COP(=O)([O-])OP(=O)([O-])OC[C@H]1O[C@@H](n2cnc3c(N)ncnc32)[C@H](O)[C@@H]1OP(=O)([O-])[O-])[C@@H](O)C(=O)NCCC(=O)NCCS
Reaction SMILES (left to right): CCCCCCCCCCCCCCCC(=O)OC[C@@H](O)COP(=O)([O-])O[C@@H]1[C@H](O)[C@H](O)[C@@H](O)[C@H](O)[C@H]1O.CCCCCCCCCCCCCCCC(=O)SCCNC(=O)CCNC(=O)[C@H](O)C(C)(C)COP(=O)([O-])OP(=O)([O-])OC[C@H]1O[C@@H](N2C=NC3=C2N=CN=C3N)[C@H](O)[C@@H]1OP(=O)([O-])[O-]>>CCCCCCCCCCCCCCCC(=O)OC[C@H](COP(=O)([O-])O[C@@H]1[C@H](O)[C@H](O)[C@@H](O)[C@H](O)[C@H]1O)OC(=O)CCCCCCCCCCCCCCC.CC(C)(COP(=O)([O-])OP(=O)([O-])OC[C@H]1O[C@@H](N2C=NC3=C2N=CN=C3N)[C@H](O)[C@@H]1OP(=O)([O-])[O-])[C@@H](O)C(=O)NCCC(=O)NCCS
Status: approved, chemically balanced.
Specific form of: a 1-acyl-sn-glycero-3-phospho-(1D-myo-inositol) + an acyl-CoA = a 1,2-diacyl-sn-glycero-3-phospho-(1D-myo-inositol) + CoA (RHEA:33195)

Enzymes curated in Swiss-Prot (4 proteins, 4 organisms):
- Homo sapiens (Human): LCLAT1, Lysocardiolipin acyltransferase 1 (Q6UWP7; physiological direction left-to-right; experimental; PMID:19075029)
- Danio rerio (Zebrafish) (Brachydanio rerio): lclat1, Lysocardiolipin acyltransferase 1 (Q6NYV8; physiological direction left-to-right; by similarity)
- Gallus gallus (Chicken): LCLAT1, Lysocardiolipin acyltransferase 1 (Q5F3X0; physiological direction left-to-right; by similarity)
- Mus musculus (Mouse): Lclat1, Lysocardiolipin acyltransferase 1 (Q3UN02; physiological direction left-to-right; by similarity)

Literature: PMID:19075029
